GntR regulon
Aeromonas hydrophila subsp. hydrophila ATCC 7966, RegPrecise 3

Biological process: Gluconate utilization
Effector: Gluconate
Regulator family: LacI
Regulator locus tag: AHA_0290
Regulog: GntR - Psychromonadaceae/Aeromonadales
Regulator type: Transcription factor
Regulation mode: repressor
Size: 5 genes in 3 operons
Method: comparative genomics reconstruction; positions are relative to the first gene's start codon

Regulated operons:
Operon gntT
  Sites: GCACGTTACCGGTAACATGT at -190 (score 6.4); ACATGTTACCGGTAACAACA at -176 (score 6.2)
  gntT (AHA_0286): High-affinity H+/gluconate symporter
Operon gntK-edd-eda
  Sites: TGTTGTTACCGGTAACATGT at -89 (score 6.2); ACATGTTACCGGTAACGTGC at -75 (score 6.4)
  gntK (AHA_0287): Thermoresistant gluconokinase (EC 2.7.1.12)
  edd (AHA_0288): Phosphogluconate dehydratase (EC 4.2.1.12)
  eda (AHA_0289): 2-keto-3-deoxygluconate 6-phosphate aldolase (EC 4.1.2.14)
Operon gntR
  Site: TAATGTTACGTGTAACATTT at -35 (score 5.8)
  gntR (AHA_0290): Gluconate utilization transcriptional regulator GntR, LacI family
